Vamp8 (MGI:MGI:1336882)
Organism: Mus musculus
Type: Gene Ontology causal activity model

Annotated activities:
- Vamp8 acts causally upstream of or within zymogen granule exocytosis (occurs in pancreatic acinus; occurs in basal part of cell; occurs in pancreatic acinar cell) [PMID 18535671]
- Vamp8 acts causally upstream of or within cellular response to type II interferon [PMID 19144319]
- Vamp8 acts causally upstream of or within vesicle fusion (occurs in basal part of cell; occurs in pancreatic acinus; occurs in pancreatic acinar cell; input zymogen granule) [PMID 18535671]
- Vamp8 acts causally upstream of or within zymogen granule exocytosis (occurs in basolateral part of cell; occurs in pancreatic acinus; occurs in pancreatic acinar cell) [PMID 18535671]
- Vamp8 acts causally upstream of or within regulation of endocytosis [PMID 18227281]
- Vamp8 acts causally upstream of or within positive regulation of pancreatic amylase secretion (occurs in pancreatic acinar cell; occurs in pancreatic acinus) [PMID 18535671]
- Vamp8 acts causally upstream of or within symbiont entry into host cell [PMID 24550300]
- Vamp8 acts causally upstream of or within vesicle fusion (occurs in basolateral part of cell; occurs in pancreatic acinar cell; occurs in pancreatic acinus; input zymogen granule) [PMID 18535671]
- Vamp8 has protein binding; input Vps18 [PMID 14668490]
Other statements:
- Vamp8 (located in basolateral plasma membrane (part of pancreatic acinus; part of pancreatic acinar cell)) [PMID 18535671]
- Vamp8 (located in early endosome) [PMID 9878266]
- Vamp8 (located in mitochondrion) [PMID 18614015]
- Vamp8 (located in phagocytic vesicle) [PMID 19144319]
- Vamp8 (located in secretory granule) [PMID 18321981]
- Vamp8 (located in zymogen granule (part of pancreatic acinar cell; part of basolateral part of cell; part of pancreatic acinus)) [PMID 18535671]
- Vamp8 (located in zymogen granule (part of pancreatic acinar cell; part of pancreatic acinus; part of basal part of cell)) [PMID 18535671]
- Vamp8 (part of SNARE complex (located in plasma membrane (part of pancreatic acinar cell; part of pancreatic acinus))) [PMID 18535671]
- Vamp8 (part of SNARE complex (located in zymogen granule membrane (part of pancreatic acinar cell; part of pancreatic acinus))) [PMID 18535671]
- Vamp8 (part of SNARE complex) [PMID 24550300]